Reaction: Chondroitin 6-sulfate <-> n 4-Deoxy-beta-D-gluc-4-enuronosyl-(1,3)-N-acetyl-D-galactosamine 6-sulfate (SABIO-RK)

Also curated for: Bacteroides thetaiotaomicron EC 4.2.2.21 chondroitin-sulfate-ABC exolyase (PMID 18227125); Bacteroides thetaiotaomicron EC 4.2.2.21 chondroitin-sulfate-ABC exolyase (PMID 18512954).